EC 3.2.1.1: alpha-amylase (BRENDA) (part 40 of 48)

Thermal stability (continued):
- 100 °C (15% loss of activity after 15 min); Bacillus sp. (in: Bacteria) [Burhan 2003]
- 100 °C (30 min, 26% loss of activity); Thermoactinomyces sp. [Obi 1984]
- 100 °C (4 h, in presence of starch, completely stable); Bacillus licheniformis [Krishnan 1983]
- 100 °C (50% loss of activity after 50 h); Methanocaldococcus jannaschii [Kim 2001]
- 100 °C (6 h, 20% loss of activity); Pyrococcus furiosus [Jorgensen 1997]
- 100 °C (60 min, in presence of 2 mM Ca2+, about 60% loss of activity); Pyrococcus sp. [Tachibana 1996]
- 100 °C (85% of its initial activity after 4 h incubation, recombinant protein in Xanthomonas campestris); Pyrococcus woesei [Konsoula 2008]
- 100 °C (around 60% of the enzyme activity is still detectable in wild-type and mutant enzymes after incubating in a boiling bath for 60 min); Bacillus licheniformis [Liu 2008b]
- 100 °C (half-life: 2.5 h); Sulfolobus acidocaldarius [Choi KH 2015]
- 100 °C (larvaeal alpha-amylase loses 70% of activity after about 2 min, and after over 5 min, the enzyme is completely inactivated); Alphitobius diaperinus [Cruz 2018]
- 100 °C (over 40% and 30% of the enzyme activity remains after incubation at 100°C for 2 and 3 h, respectively. At pH 5.0-6.0 stable for 1 h); Thermococcus sp. [Wang 2008]
- 100 °C (purified enzyme, 5 mM Ca2+, completely stable for 1 h, loss of 50% activity after 3 h, inactivation after 4 h); Tepidimonas fonticaldi [Allala 2019]
- 100 °C (purified enzyme, half-life is 120 min); Laceyella sacchari [Shukla 2015]
- 100 °C (purified enzyme, without Ca2+, loss of 50% activity after 2 h, inactivation after 3h); Tepidimonas fonticaldi [Allala 2019]
- 100 °C (purified native enzyme, 10 min, no activity remaining); Bacillus licheniformis [Wu 2018]
- 100 °C (purified recombinant enzyme, sodium acetate buffer, pH 5.0, loss of 65% activity within 60 min); Pyrococcus furiosus [Yang 2004]
- 100 °C (purified recombinant wild-type enzyme AmyS, half-life is 24 min, for the purified recombinant mutant AmySxadDELTAR179-G180 half-life is 33 min); Geobacillus stearothermophilus [Gai 2018]
- 100 °C (remains active to 2 h in presence of substrate); Bacillus licheniformis [Bajpai 1989]
- 100 °C (t1/2 increases from 3.6 h to 5.6 h in presence of cholic acid); Geobacillus thermoleovorans [Uma Maheswar Rao 2007]
- 105 °C (2 h, about 80% loss of activity); Pyrococcus furiosus [Brown 1990]
- 106 °C (denaturation of the enzyme is irreversible above a Tm of approximately 106°C and can be described by a one-step irreversible model); Pyrococcus furiosus [Brown 2013]
- 110 °C (1 h, 50-60% loss of activity); Bacillus licheniformis [Medda 1980]
- 110 °C (more than 50% of its initial activity after 4 h incubation, recombinant protein in Xanthomonas campestris); Pyrococcus woesei [Konsoula 2008]
- 110 °C (partially purified recombinant enzyme, half-life is 3.5 h, at pH 5.6 in 0.05 M acetate buffer); Pyrococcus woesei [Grzybowska 2004]
- 115 °C (3 h, 65% loss of activity); Pyrococcus furiosus [Jorgensen 1997]
- 117 °C (t1/2: 10.1 min); Pyrococcus furiosus [Brown 2013]
- 120 °C (1 h, 40% loss of activity); Pyrococcus furiosus [Jorgensen 1997]
- 120 °C (more than 50% of its initial activity after 0.75 h incubation, recombinant protein in Xanthomonas campestris); Pyrococcus woesei [Konsoula 2008]
- 120 °C (partially purified recombinant enzyme, 2 h, at pH 5.6 in 0.05 M acetate buffer, 24% remaining activity); Pyrococcus woesei [Grzybowska 2004]
- 120 °C (purified enzyme, 30 min, 45% activity remaining); Bacillus sp. (in: Bacteria) [Pancha 2010]
- 121 °C (t1/2: 6.1 min, activation energy at 121°C is 316kJ/mol. Under an isothermal holding temperature of 121°C, the structure of the enzyme changes during denaturation from an alpha-helical structure, through a beta-sheet structure to an aggregated protein); Pyrococcus furiosus [Brown 2013]
- 125 °C (t1/2: 2.7 min); Pyrococcus furiosus [Brown 2013]
- 20 °C (approx. 20% loss of activity after 30 min, approx. 10% loss of activity in the presence of 5 mM CaCl2); Tulipa gesneriana [Ranwala 2000]
- 20 °C (purified wild-type enzyme shows 64% activity remaining after 2 h, the mutant enzyme from strain MFSD20 shows 70% remaining activity after 2 h); Microbacterium foliorum [Roohi 2018]
- 20-70 °C (purified native enzyme, 10 min, completely stable at); Bacillus licheniformis [Wu 2018]
- 25 °C (24 h, completely stable); Geobacillus stearothermophilus [Pfueller 1969]
- 25 °C (4 h, stable); Aspergillus flavus [Ali 1989]
- 25 °C (56% remaining activity after 24 h at pH 8.0, 50% after 24 h at pH 11.0-12.0); Bacillus subtilis [Arabaci 2018]
- 25-55 °C (purified recombinant enzyme, 30 min, over 90% activity remaining); Thermomyces dupontii [Wang 2019]
- 25-85 °C (alpha-amylase do not unfold at pH 7.0 in the temperature range of 25-85°C, it unfolds at pH 4.8. Guanidine HCl is more effective than urea. Thermal unfolding is irreversible for Sorghum alpha-amylase); Sorghum bicolor [Sai Kumar 2009]
- 26 °C (1 h, with 25% w/v raw corn starch, 11% loss of activity); Oryza sativa [Chiba 1991]
- 30 °C (15 min, in presence of 3 mM Ca2+, 9% loss of activity of the enzyme from shoot, 14% loss of activity of the enzyme from cotyledons. 15 min, without Ca2+, 63% loss of activity of the enzyme from shoot, 81% loss of activity of the enzyme from cotyledons); Pisum sativum [Beers 1990]
- 30 °C (20 min, stable, in absence of substrate); Penicillium chrysogenum [Balkan 2005]
- 30 °C (30 min, stable); Bacteria [Sugita 1997]
- 30 °C (approx. 30% loss of activity after 30 min, approx. 15% loss of activity in the presence of 5 mM CaCl2); Tulipa gesneriana [Ranwala 2000]
- 30 °C (no loss of activity after 60 min); Bacillus sp. (in: Bacteria) [Hagihara 2001]
- 30 °C (purified enzyme, 45 min, completely stable); Penicillium brevicompactum [Balkan 2010]
- 30 °C (up to more than 60% relative activity, incubated for 30 min, is stable, even for 1 h); Haliotis discus discus [Nikapitiya 2009]
- 30-75 °C (the amylase is very stable at temperatures between 30 and 70°C after 150 min of incubation. It becomes completely inactivated at temperatures higher than 85°C for this period. The enzyme remains active to more than 75% up to 75°C for 45 min, the relative activities at 55 and 65°C are approximately 79% and 90% of the activity at 70°C, respectively. The enzyme displays a half-life of 48 min at 80°C); Bacillus sp. (in: Bacteria) [Asoodeh 2010]
- 34 °C (or below, 60 min, no loss of activity); uncultured organism [Vester 2015]
- 35 °C (1 h, enzyme from strain P loses 6% of its activity, enzyme from strain SB loses 9% of its activity, enzyme from strain N loses 12% of its activity, enzyme from strain T loses 15% of its activity, enzyme from strain F is stable); Bacillus amyloliquefaciens [Welker 1967]
- 35 °C (1 h, in absence of Ca2+, stable below); Clostridium butyricum [Tanaka 1987]
- 35 °C (10 min, stable); Aspergillus niger [van der Kaaij 2007]
- 35 °C (140 min, no loss of activity); Ruminococcus bromii [Jung 2019]
- 35 °C (purified enzyme, 60 min, stable); Lactococcus lactis [Wasko 2010]
- 35 °C (purified recombinant enzyme, completely stable for 140 min); Ruminococcus bromii [Jung 2019]
- 37 °C (1 h, with 25% w/v raw corn starch, 3% loss of activity); Oryza sativa [Chiba 1991]
- 37-100 °C (purified enzyme, stable at); Anoxybacillus beppuensis [Homaei 2016]
- 37-100 °C (there is no detectable activity of plant-made AmyN26 below 37°C when compared to the wild type. The plant-made enzyme retains 85% of its initial activity after 3 h incubation at 100°C, the recombinant enzyme is completely inactivated after 30 min under the same conditions); Thermotoga maritima [Santa-Maria 2009]
- 4 °C (1 h, with 25% w/v raw corn starch, 24% loss of activity); Oryza sativa [Chiba 1991]
- 4 °C (24 h, 50% loss of activity); Geobacillus stearothermophilus [Pfueller 1969]
- 4-30 °C (purified enzyme, 7 days, completely stable); Aspergillus oryzae [Bhanja Dey 2015]
- 4-47 °C (the enzyme is relatively stable at 4°C for at least 4 h but is gradually inactivated at high temperatures, at 47°C the activity level remaining after 200 min is 25%); Anabaena sp. [Reyes-Sosa 2010]
- 40 °C (1 h, stable below in presence of 1 mM Ca2+); Clostridium butyricum [Tanaka 1987]
- 40 °C (1 h, stable up to); Bacillus sp. (in: Bacteria) [Hamilton 1999]
- 40 °C (10 min, about 15% loss of activity); Aspergillus niger [van der Kaaij 2007]
- 40 °C (120 min, about 45% loss of activity); Ruminococcus bromii [Jung 2019]
- 40 °C (20 min, 92% remaining activity, in absence of substrate); Penicillium chrysogenum [Balkan 2005]
- 40 °C (30 min, 23% loss of activity); Bacteria [Sugita 1997]
- 40 °C (30 min, stable up to); Meretrix lusoria [Tsao 2004]
- 40 °C (4 h, 69% remaining activity); Bacillus amyloliquefaciens [Demirkan 2005]
- 40 °C (almost all of the enzyme activity remains after the enzyme is incubated for 60 min at temperatures of below 40°C); Corallococcus sp. EGB [Zhou 2018]
- 40 °C (approx. 50% loss of activity after 30 min, approx. 25% loss of activity in the presence of 5 mM CaCl2); Tulipa gesneriana [Ranwala 2000]
- 40 °C (half-life 4.1 min); Euplotes focardii [Yang 2013]
- 40 °C (half-life 6.5 min); Moneuplotes crassus [Yang 2013]
- 40 °C (half-life after 4 h incubation); Xanthomonas campestris [Konsoula 2008]
- 40 °C (half-life of chimeric mutant AmyP-Cr at 40°C is 12 h, half-life of wild-type AmyP is 4.5 h); uncultured bacterium [Peng 2018]
- 40 °C (half-life of chimeric mutant AmyP-Cr at 40°C is prolonged by almost 2.6fold when compared with wild-type AmyP from the uncultured bacterium); Cryptococcus sp. S-2 [Peng 2018]
- 40 °C (no loss of activity after 10 min, 50% loss of activity after 100 min); Lacticaseibacillus manihotivorans [Aguilar 2000]
- 40 °C (pH 5, 30 min, stable below); Aspergillus oryzae [Chang 1995]
- 40 °C (pH 7.0, half-life: 2100 h); Haloferax mediterranei [Perez-Pomares 2003]
- 40 °C (pH 7.4, half-life: 23.4 min); Apis mellifera [Babacan 2007]
- 40 °C (purified alpha-amylase I, stable up to, unstable above); Heterorhabditis bacteriophora [Mohamed 2004]
- 40 °C (purified enzyme, 30 min, 50% activity remaining); Bacillus sp. (in: Bacteria) [Pancha 2010]
- 40 °C (purified recombinant His-tagged enzyme retaining 63% of its activity after 10 min incubation); Pseudoalteromonas sp. 2-3 [Sanchez 2019]
- 40 °C (purified recombinant His-tagged enzyme, over 80% activity remaining); Paenibacillus sp. SSG-1 [Xu 2018]
- 40 °C (purified recombinant enzyme, loss of 50% activity after 140 min); Ruminococcus bromii [Jung 2019]
- 40 °C (stable at over 60 min); Bacillus mojavensis [Hmidet 2010]
- 40 °C (stable in the absence of substrate during 30 min pre-incubation, assay at pH 4.0 and 55°C, above 40°C rapid inactivation); Sclerotinia sclerotiorum [Ben Abdelmalek-Khedher 2008]
- 40 °C (the deglycosylated enzymes are slightly less thermo-stable than the glycosylated forms. PPA, PPA-I, and PPA-II retain more than 95% activities up to 40°C and the activities decrease with the increase in temperature. The difference is marginal in the mid-point of thermal transition shifting by 1-2°C); Sus scrofa [Gopal 2008]
- 40 °C (up to more than 60% relative activity, incubated for 30 min, is stable, even for 1 h); Haliotis discus discus [Nikapitiya 2009]
- 40-45 °C (purified enzyme, stable at); Anoxybacillus flavithermus [Homaei 2016]
- 40-60 °C (purified enzyme, stable at); Zunongwangia profunda [Homaei 2016]
- 40-70 °C (purified native enzyme, 83% activity remains at 40°C after 180 min, 72% at 80°C, and 100% at 50°C); Streptomyces fragilis [Nithya 2017]
- 40-70 °C (the enzyme is thermally stable up to 40°C and inactivated at 70°C, the enzyme has lost 80% of its activity at 60°C); Citrus sinensis [Mohamed 2010]
- 40-80 °C (after incubation at 40, 60 and 80°C for 1 h, the recombinant enzyme retains nearly 90, 80 and 50% of its initial activity, respectively. 83% of its initial activity is lost after being treated at 100°C for 20 min); Bacillus subtilis [Liu 2010a]
- 40-80 °C (the enzyme retains more than 80% activity after 1 h incubation at 40°C, at 50°C, the enzyme retaines 80% of its initial activity, the activity is rapidly lost at 70 and 80°C and no activity is detected after a 30 min incubation. The enzyme shows a half-life value of 48 min at 70°C, while in the absence of calcium the half-life of the enzyme is only 5 min); Bacillus mojavensis [Hmidet 2010]
- 41 °C (T50-value at pH 4.5, without CaCl2, alpha-amylase PA); Bacillus licheniformis [Lee 2006b]
- 43 °C (purified recombinant His-tagged enzyme retaining 50% of its activity after 10 min incubation); Pseudoalteromonas sp. 2-3 [Sanchez 2019]
- 44.1 °C (melting temperature); Pseudoalteromonas haloplanktis [Cipolla 2012]
- 45 °C; Homo sapiens [Stiefel 1973]
- 45 °C (1 h, retains more than 80% of the activity); Aspergillus awamori [Bhella 1985]
- 45 °C (10 min, about 80% loss of activity); Aspergillus niger [van der Kaaij 2007]
- 45 °C (20 min, about 70% loss of activity); Ruminococcus bromii [Jung 2019]
- 45 °C (20 min, complete loss of activity); uncultured organism [Vester 2015]
- 45 °C (20 min, recombinant enzyme, stable up to); Bacillus sp. (in: Bacteria) [Ikawa 1998]
- 45 °C (30 min, stable up to); Alkalimonas amylolytica [Wang 2006]
- 45 °C (90 min, about 15% loss of activity of isoenzymes of family A and B); Homo sapiens [Keller 1971]
- 45 °C (all five enzymes are rapidly inactivated above); Bacillus amyloliquefaciens [Welker 1967]
- 45 °C (no loss of activity after 120 min); Lactobacillus amylovorus [Rodriguez Sanoja 2000]
- 45 °C (pH 5.0, 10 min, stable up to); Paecilomyces sp. (in: Eurotiomycetes) [Zenin 1983]
- 45 °C (pH 8.5, 20 mM Tris-HCl buffer, in absence of CaCl2, stable for 60 min); Bacillus sp. (in: Bacteria) [Igarashi 1998]
- 45 °C (purified recombinant enzyme, inactivation within about 27 min); Ruminococcus bromii [Jung 2019]
- 45 °C (unstable above); Bacillus subtilis, Hyphopichia burtonii [Takasaki 1985, Moulin 1978]
- 45 °C (wild-type, approx. 70% loss of activity after 45 min in the absence of starch, approx. 95% loss of activity after 45 min in the presence of 2% starch, K300R/N150D/V196F/Q164I/T232V mutant, approx. 50% loss of activity in the absence of starch); Pseudoalteromonas haloplanktis [D'Amico 2003]
- 45-50 °C (more than 40% of the activity is lost); Streptomyces gulbargensis [Syed 2009]
- 48 °C (transition temperature T1/2 in the presence of 10 mM EDTA, thermal unfolding observed by circular dichroism spectrum measurements); Vigna radiata [Tripathi 2008]
- 50 °C (1 h, less than 5% loss of activity); Fusicoccum sp. [Champreda 2007]
- 50 °C (1 h, stable below); Fusidium sp. [Ohno 1992]
- 50 °C (10 min, complete loss of activity); Aspergillus niger [van der Kaaij 2007]
- 50 °C (10% loss of activity after 1 h); Saitozyma flava [Wanderley 2004]
- 50 °C (30 min, 29% loss of activity); Alkalimonas amylolytica [Wang 2006]
- 50 °C (30 min, 58% loss of activity, alpha-amylase II); Halalkalibacterium halodurans [Murakami 2007]
- 50 °C (30 min, inactivation); Meretrix lusoria [Tsao 2004]
- 50 °C (30 min, less than 5% loss of activity, alpha-amylase I); Halalkalibacterium halodurans [Murakami 2007]
- 50 °C (30 min, loss of 62% activity of purified alpha-amylase I); Heterorhabditis bacteriophora [Mohamed 2004]
- 50 °C (30 min, not stable above 50°C); Corallococcus sp. EGB [Zhou 2018]
- 50 °C (30 min, purified enzyme, stable); Vibrio sp., Bacillus subtilis [Najafi 2005a, Najafi 2005b]
- 50 °C (30 min, stable); Pseudomonas sp. [Kato 1975]
- 50 °C (30% loss of activity after 1 h); Lacticaseibacillus manihotivorans [Aguilar 2000]
- 50 °C (32% and 94% loss of activity after 2 h and 18 h, respectively); Thermomyces lanuginosus [Petrova 2000]
- 50 °C (60 min, purified enzyme, 90% remaining activity); Saitozyma flava [Wanderley 2004]
- 50 °C (80% loss of activity after 30 min); Bacillus sp. (in: Bacteria) [Hagihara 2001]
- 50 °C (almost complete loss of activity after 30 min, approx. 30% loss of activity in the presence of 5 mM CaCl2); Tulipa gesneriana [Ranwala 2000]
- 50 °C (at a temperature approximating the optimal temperature of 50°C, the modified enzyme TAAMOD has a 28fold higher t1/2-inact of 340 min compared with native enzyme TAAUM with 12 min); Aspergillus oryzae [Siddiqui 2010]

References:
[Ohno 1992] Ohno, N.; Ijuin, T.; Song, S.; Uchiyama, S.; Shinoyama, H.; Ando, A.; Fujii, T. Purification and Properties of Amylases Extracellularly Produced by an Imperfect Fungus, Fusidium sp. BX-1 in a Glycerol Medium. (1992), Biosci. Biotechnol. Biochem., 56, 465-471.
[Beers 1990] Beers, E.P.; Duke, S.H. Characterization of alpha-amylase from shoots and cotyledons of pea (Pisum sativum L.) seedlings (1990), Plant Physiol., 92, 1154-1163.
[Ali 1989] Ali, F.S.; Abdel-Moneim, A.A. Physico-chemical properties of Aspergillus flavus var. columnaris alpha-amylase (1989), Zentralbl. Mikrobiol., 144, 615-621.
[Bajpai 1989] Bajpai, P.; Bajpai, P.K. High-temperature alkaline alpha-amylase from Bacillus licheniformis TCRDC-B13 (1989), Biotechnol. Bioeng., 33, 72-78.
[Tanaka 1987] Tanaka, T.; Ishimoto, E.; Shimomura, Y.; Taniguchi, M.; Oi, S. Purification and some properties of raw starch-binding amylase of Clostridium butyricum T-7 isolated from mesophilic methane sludge (1987), Agric. Biol. Chem., 51, 399-405.
[Takasaki 1985] Takasaki, Y. An amylase producing maltotriose from Bacillus subtilis (1985), Agric. Biol. Chem., 49, 1091-1097.
[Bhella 1985] Bhella, R.S.; Altosaar, I. Purification and some properties of the extracellular alpha-amylase from Aspergillus awamori (1985), Can. J. Microbiol., 31, 149-153.
[Obi 1984] Obi, S.K.C.; Odibo, F.J.C. Some properties of a highly thermostable alpha-amylase from a Thermoactibomyces sp. (1984), Can. J. Microbiol., 30, 780-785.
[Krishnan 1983] Krishnan, T.; Chandra, A.K. Purification and characterization of alpha-amylase from Bacillus licheniformis CUMC305 (1983), Appl. Environ. Microbiol., 46, 430-437.
[Zenin 1983] Zenin, C.T.; Park, Y.K. Purification and characterization of acid alpha-amylase from Paecilomyces sp. (1983), J. Ferment. Technol., 61, 109-112.
[Medda 1980] Medda, S.; Chandra, A.K. New strains of Bacillus licheniformis and Bacillus coagulans producing thermostable alpha-amylase active at alkaline pH (1980), J. Appl. Bacteriol., 48, 47-58.
[Moulin 1978] Moulin, G.; Glazy, P. Etude de l'alpha amylase de la paroi de Pichia burtonii Boidin (1978), Z. Allg. Mikrobiol., 18, 269-274.
[Kato 1975] Kato, K.; Sugimoto, T.; Amemura, A.; Harada, T. A Pseudomonas intracellular amylase with high activity on maltodextrins and cyclodextrins (1975), Biochim. Biophys. Acta, 391, 96-108.
[Jorgensen 1997] Jorgensen, S.; Vorgias, C.E.; Antranikian G. Cloning, sequencing, characterization, and expression of an extracellular alpha-amylase from the hyperthermophilic archaeon Pyrococcus furiosus in Escherichia coli and Bacillus subtilis (1997), J. Biol. Chem., 272, 16335-16342.
[Igarashi 1998] Igarashi, K.; Hatada, Y.; Hagihara, H.; Saeki, K.; Takaiwa, M.; Uemura, T.; Ara, K.; Ozaki, K.; Kawai, S.; Kobayashi, T.; Ito, S. Enzymatic properties of a novel liquefying alpha-amylase from an alkaliphilic Bacillus isolate and entire nucleotide and amino acid sequences (1998), Appl. Environ. Microbiol., 64, 3282-3289.
[Stiefel 1973] Stiefel, D.J.; Keller, P.J. Preparation and some properties of human pancreatic amylase including a comparison with human parotid amylase (1973), Biochim. Biophys. Acta, 302, 345-361.
[Keller 1971] Keller, P.J.; Kauffman, D.L.; Allan, B.A.; Williams, B.L. Further studies on the structural differences between the isoenzymes of human parotid alpha-amylase (1971), Biochemistry, 10, 4867-4874.
[Pfueller 1969] Pfueller, S.L.; Elliott, W.H. The extracellular alpha-amylase of Bacillus stearothermophilus (1969), J. Biol. Chem., 244, 48-54.
[Welker 1967] Welker, N.E.; Campbell, L.L. Crystallization and properties of alpha-amylase from five strains of Bacillus amyloliquefaciens (1967), Biochemistry, 6, 3681-3689.
[Chiba 1991] Chiba, Y.; Nieda, Y.; Nakayima, T.; Ichishima, E. Unique enzymatic properties of alpha-amylase-III from suspension-cultured rice cells (1991), Agric. Biol. Chem., 55, 901-902.
[Hamilton 1999] Hamilton, L.M.; Kelly, C.T.; Fogarty, W.M. Purification and properties of the raw strach-degrading alpha-amylase of Bacillus sp. IMD 434 (1999), Biotechnol. Lett., 21, 111-115.
[Ikawa 1998] Ikawa, K.; Araki, H.; Tsujino, Y.; Hayashi, Y.; Igarashi, K.; Hatada, Y.; Hagihara, H.; Ozawa, T.; Ozaki, K.; Kobayashi, T.; Ito, S. Hyperexpression of the gene for a Bacillus alpha-amylase in Bacillus subtilis cells: enzymatic properties and crystallization of the recombinant enzyme (1998), Biosci. Biotechnol. Biochem., 62, 1720-1725.
[Chang 1995] Chang, C.T.; Tang, M.S.; Lin, C.F. Purification and properties of alpha-amylase from Aspergillus oryzae ATCC 76080 (1995), Biochem. Mol. Biol. Int., 36, 185-193.
[Sugita 1997] Sugita, H.; Kuruma, A.; Deguchi, Y. Purification and Some Properties of an ?-Amylase from an Anaerobic Bacterium Isolated from Coastal Sediment. (1997), Biosci. Biotechnol. Biochem., 61, 1757-1759.
[Rodriguez Sanoja 2000] Rodriguez Sanoja, R.; Morlon-Guyot, J.; Jore, J.; Pintado, J.; Juge, N.; Guyot, J.P. Comparative characterization of complete and truncated forms of Lactobacillus amylovorus alpha-amylase and role of the C-terminal direct repeats in raw-starch binding (2000), Appl. Environ. Microbiol., 66, 3350-3356.
[Hagihara 2001] Hagihara, H.; Igarashi, K.; Hayashi, Y.; Endo, K.; Ikawa-Kitayama, K.; Ozaki, K.; Kawai, S.; Ito, S. Novel alpha-amylase that is highly resistant to chelating reagents and chemical oxidants from the alkaliphilic Bacillus isolate KSM-K38 (2001), Appl. Environ. Microbiol., 67, 1744-1750.
[Petrova 2000] Petrova, S.D.; Ilieva, S.Z.; Bakalova, N.G.; Atev, A.P.; Bhat, M.K.; Kolev, D.N. Production and characterization of extracellular alpha-amylases from the thermophilic fungus Thermomyces lanuginosus (wild and mutant strains) (2000), Biotechnol. Lett., 22, 1619-1624.
[Aguilar 2000] Aguilar, G.; Morlon-Guyot, J.; Trejo-Aguilar, B.; Guyot, J.P. Purification and characterization of an extracellular alpha-amylase produced by Lactobacillus manihotivorans LMG 18010, an amylolytic lactic acid bacterium (2000), Enzyme Microb. Technol., 27, 406-413.
[Wanderley 2004] Wanderley, K.J.; Torres, F.A.; Moraes, L.M.; Ulhoa, C.J. Biochemical characterization of alpha-amylase from the yeast Cryptococcus flavus (2004), FEMS Microbiol. Lett., 231, 165-169.
[Kim 2001] Kim, J.W.; Flowers, L.O.; Whiteley, M.; Peeples, T.L. Biochemical confirmation and characterization of the family-57-like alpha-amylase of Methanococcus jannaschii (2001), FEMS Microbiol. Rev., 46, 467-473.
[D'Amico 2003] D'Amico, S.; Gerday, C.; Feller, G. Temperature adaptation of proteins: engineering mesophilic-like activity and stability in a cold-adapted alpha-amylase (2003), J. Mol. Biol., 332, 981-988.
[Ranwala 2000] Ranwala, A.P.; Miller, W.B. Purification and characterization of an endoamylase from tulip (Tulipa gesneriana) bulbs (2000), Physiol. Plant., 109, 388-395.
[Burhan 2003] Burhan, A.; Nisa, U.; Gokhan, C.; Omer, C.; Ashabil, A.; Osman, G. Enzymatic properties of a novel thermostable, thermophilic, alkaline and chelator-resistant amylase from an alkaliphilic Bacillus sp. isolate ANT-6 (2003), Proc. Biochem., 38, 1397-1403.
[Yang 2004] Yang, S.J.; Lee, H.S.; Park, C.S.; Kim, Y.R.; Moon, T.W.; Park, K.H. Enzymatic analysis of an amylolytic enzyme from the hyperthermophilic archaeon Pyrococcus furiosus reveals its novel catalytic properties as both an alpha-amylase and a cyclodextrin-hydrolyzing enzyme (2004), Appl. Environ. Microbiol., 70, 5988-5995.
[Mohamed 2004] Mohamed, M.A. Purification and characterization of alpha-amylase from the infective juveniles of the nematode Heterorhabditis bacteriophora (2004), Comp. Biochem. Physiol. B, 139, 1-9.
[Najafi 2005a] Najafi, M.F.; Kembhavi, A. One step purification and characterization of an extracellular alpha-amylase from marine Vibrio sp. (2005), Enzyme Microb. Technol., 36, 535-539.
[Tsao 2004] Tsao, C.; Hsu, Y.; Chao, L.; Jiang, S. Purification and characterization of three amylases from viscera of hard clam Meretrix lusoria (2004), Fish. Sci., 70, 174-182.
[Grzybowska 2004] Grzybowska, B.; Szweda, P.; Synowiecki, J. Cloning of the thermostable alpha-amylase gene from Pyrococcus woesei in Escherichia coli: isolation and some properties of the enzyme (2004), Mol. Biotechnol., 26, 101-110.
[Balkan 2005] Balkan, B.; Ertan, F. Production and properties of alpha-amylase from Penicillium chrysogenum and its application in starch hydrolysis (2005), Prep. Biochem. Biotechnol., 35, 169-178.
[Demirkan 2005] Demirkan, E.S.; Mikami, B.; Adachi, M.; Higasa, T.; Utsumi, S. alpha-Amylase from B. amyloliquefaciens: purification, characterization, raw starch degradation and expression in E. coli (2005), Process Biochem., 40, 2629-2636.
[Najafi 2005b] Najafi, M.F.; Deobagkar, D.; Deobagkar, D. Purification and characterization of an extracellular alpha-amylase from Bacillus subtilis AX20 (2005), Protein Expr. Purif., 41, 349-354.
[Uma Maheswar Rao 2007] Uma Maheswar Rao, J.L.; Satyanarayana, T. Purification and characterization of a hyperthermostable and high maltogenic alpha-amylase of an extreme thermophile Geobacillus thermoleovorans (2007), Appl. Biochem. Biotechnol., 142, 179-193.
[Champreda 2007] Champreda, V.; Kanokratana, P.; Sriprang, R.; Tanapongpipat, S.; Eurwilaichitr, L. Purification, biochemical characterization, and gene cloning of a new extracellular thermotolerant and glucose tolerant maltooligosaccharide-forming alpha-amylase from an endophytic ascomycete Fusicoccum sp. BCC4124 (2007), Biosci. Biotechnol. Biochem., 71, 2010-2020.
[Murakami 2007] Murakami, S.; Nishimoto, H.; Toyama, Y.; Shimamoto, E.; Takenaka, S.; Kaulpiboon, J.; Prousoontorn, M.; Limpaseni, T.; Pongsawasdi, P.; Aoki, K. Purification and characterization of two alkaline, thermotolerant alpha-amylases from Bacillus halodurans 38C-2-1 and expression of the cloned gene in Escherichia coli (2007), Biosci. Biotechnol. Biochem., 71, 2393-2401.
[Wang 2006] Wang, N.; Zhang, Y.; Wang, Q.; Liu, J.; Wang, H.; Xue, Y.; Ma, Y. Gene cloning and characterization of a novel alpha-amylase from alkaliphilic Alkalimonas amylolytica (2006), Biotechnol. J., 1, 1258-1265.
[Lee 2006b] Lee, S.; Oneda, H.; Minoda, M.; Tanaka, A.; Inouye, K. Comparison of starch hydrolysis activity and thermal stability of two Bacillus licheniformis alpha-amylases and insights into engineering alpha-amylase variants active under acidic conditions (2006), J. Biochem., 139, 997-1005.
[Babacan 2007] Babacan, S.; Rand, A.G. Characterization of honey amylase (2007), J. Food Sci., 72, C050-C055.
[van der Kaaij 2007] van der Kaaij, R.M.; Janecek, S.; van der Maarel, M.J.; Dijkhuizen, L. Phylogenetic and biochemical characterization of a novel cluster of intracellular fungal alpha-amylase enzymes (2007), Microbiology, 153, 4003-4015.
[Konsoula 2008] Konsoula, Z.; Liakopoulou-Kyriakides, M.; Perysinakis, A.; Chira, P.; Afendra, A.; Drainas, C.; Kyriakidis, D.A. Heterologous expression of a hyperthermophilic alpha-amylase in xanthan gum producing Xanthomonas campestris cells (2008), Appl. Biochem. Biotechnol., 149, 99-108.
[Wang 2008] Wang, S.; Lu, Z.; Lu, M.; Qin, S.; Liu, H.; Deng, X.; Lin, Q.; Chen, J. Identification of archaeon-producing hyperthermophilic alpha-amylase and characterization of the alpha-amylase (2008), Appl. Microbiol. Biotechnol., 80, 605-614.
[Liu 2008b] Liu, Y.H.; Lu, F.P.; Li, Y.; Wang, J.L.; Gao, C. Acid stabilization of Bacillus licheniformis alpha amylase through introduction of mutations (2008), Appl. Microbiol. Biotechnol., 80, 795-803.
[Sai Kumar 2009] Sai Kumar, R.S.; Singh, S.A.; Rao, A.G. Conformational stability of alpha-amylase from malted sorghum (Sorghum bicolor): reversible unfolding by denaturants (2009), Biochimie, 91, 548-557.
[Tripathi 2008] Tripathi, P.; Hofmann, H.; Kayastha, A.M.; Ulbrich-Hofmann, R. Conformational stability and integrity of alpha-amylase from mung beans: evidence of kinetic intermediate in GdmCl-induced unfolding (2008), Biophys. Chem., 137, 95-99.
[Nikapitiya 2009] Nikapitiya, C.; Oh, C.; Whang, I.; Kim, C.G.; Lee, Y.H.; Kim, S.J.; Lee, J. Molecular characterization, gene expression analysis and biochemical properties of alpha-amylase from the disk abalone, Haliotis discus discus (2009), Comp. Biochem. Physiol. B, 152, 271-281.
[Gopal 2008] Gopal, B.A.; Singh, S.A.; Muralikrishna, G. Porcine pancreatic alpha amylase and its isoforms--effect of deglycosylation by peptide-N-glycosidase F (2008), Int. J. Biol. Macromol., 43, 100-105.
[Syed 2009] Syed, D.G.; Agasar, D.; Pandey, A. Production and partial purification of alpha-amylase from a novel isolate Streptomyces gulbargensis (2009), J. Ind. Microbiol. Biotechnol., 36, 189-194.
[Ben Abdelmalek-Khedher 2008] Ben Abdelmalek-Khedher, I.; Urdaci, M.C.; Limam, F.; Schmitter, J.M.; Marzouki, M.N.; Bressollier, P. Purification, characterization, and partial primary sequence of a major-maltotriose-producing alpha-amylase, ScAmy43, from Sclerotinia sclerotiorum (2008), J. Microbiol. Biotechnol., 18, 1555-1563.
[Mohamed 2010] Mohamed, S.A.; Drees, E.A.; El-Badry, M.O.; Fahmy, A.S. Biochemical properties of alpha-amylase from peel of Citrus sinensis cv. Abosora (2010), Appl. Biochem. Biotechnol., 160, 2054-2065.
[Hmidet 2010] Hmidet, N.; Maalej, H.; Haddar, A.; Nasri, M. A Novel alpha-amylase from Bacillus mojavensis A21: Purification and biochemical characterization (2010), Appl. Biochem. Biotechnol., 162, 1018-1030.
[Reyes-Sosa 2010] Reyes-Sosa, F.M.; Molina-Heredia, F.P.; De la Rosa, M.A. A novel alpha-amylase from the cyanobacterium Nostoc sp. PCC 7119 (2010), Appl. Microbiol. Biotechnol., 86, 131-141.
[Santa-Maria 2009] Santa-Maria, M.C.; Chou, C.J.; Yencho, G.C.; Haigler, C.H.; Thompson, W.F.; Kelly, R.M.; Sosinski, B. Plant cell calcium-rich environment enhances thermostability of recombinantly produced alpha-amylase from the hyperthermophilic bacterium Thermotoga maritima (2009), Biotechnol. Bioeng., 104, 947-956.
[Liu 2010a] Liu, Y.; Lu, F.; Chen, G.; Snyder, C.L.; Sun, J.; Li, Y.; Wang, J.; Xiao, J. High-level expression, purification and characterization of a recombinant medium-temperature alpha-amylase from Bacillus subtilis (2010), Biotechnol. Lett., 32, 119-124.
[Asoodeh 2010] Asoodeh, A.; Chamani, J.; Lagzian, M. A novel thermostable, acidophilic alpha-amylase from a new thermophilic Bacillus sp. Ferdowsicous isolated from Ferdows hot mineral spring in Iran: Purification and biochemical characterization (2010), Int. J. Biol. Macromol., 46, 289-297.
[Pancha 2010] Pancha, I.; Jain, D.; Shrivastav, A.; Mishra, S.K.; Shethia, B.; Mishra, S.; V P, M.; Jha, B. A thermoactive alpha-amylase from a Bacillus sp. isolated from CSMCRI salt farm (2010), Int. J. Biol. Macromol., 47, 288-291.
[Wasko 2010] Wasko, A.; Polak-Berecka, M.; Targonski, Z. A new protein of alpha-amylase activity from Lactococcus lactis (2010), J. Microbiol. Biotechnol., 20, 1307-1313.
[Balkan 2010] Balkan, B.; Ertan, F. The production of a new fungal alpha-amylase degraded the raw starch by means of solid-state fermentation (2010), Prep. Biochem. Biotechnol., 40, 213-228.
[Siddiqui 2010] Siddiqui, K.S.; Poljak, A.; De Francisci, D.; Guerriero, G.; Pilak, O.; Burg, D.; Raftery, M.J.; Parkin, D.M.; Trewhella, J.; Cavicchioli, R. A chemically modified alpha-amylase with a molten-globule state has entropically driven enhanced thermal stability (2010), Protein Eng. Des. Sel., 23, 769-780.
[Brown 1990] Brown, S.H.; Costantino, H.R.; Kelly, R.M. Characterization of amylolytic enzyme activities associated with the hyperthermophilic archaebacterium Pyrococcus furiosus (1990), Appl. Environ. Microbiol., 56, 1985-1991.
[Tachibana 1996] Tachibana, Y.; Mendez Leclerre, M.; Fujiwara, S.; Takagi, M.; Imanaka, T. Cloning and expression of the alpha-amylase gene from the hyperthermophilic archaeon Pyrococcus sp. KOD 1, and characterization of the enzyme (1996), J. Ferment. Bioeng., 82, 224-232.
[Brown 2013] Brown, I.; Dafforn, T.R.; Fryer, P.J.; Cox, P.W. Kinetic study of the thermal denaturation of a hyperthermostable extracellular alpha-amylase from Pyrococcus furiosus (2013), Biochim. Biophys. Acta, 1834, 2600-2605.
[Perez-Pomares 2003] Perez-Pomares, F.; Bautista, V.; Ferrer, J.; Pire, C.; Marhuenda-Egea, F.C.; Bonete, M.J. alpha-Amylase activity from the halophilic archaeon Haloferax mediterranei (2003), Extremophiles, 7, 299-306.
[Vester 2015] Vester, J.; Glaring, M.; Stougaard, P. An exceptionally cold-adapted alpha-amylase from a metagenomic library of a cold and alkaline environment (2015), Appl. Microbiol. Biotechnol., 99, 717-727.
[Yang 2013] Yang, G.; Yang, G.; Aprile, L.; Turturo, V.; Pucciarelli, S.; Pucciarelli, S.; Miceli, C. Characterization and comparative analysis of psychrophilic and mesophilic alpha-amylases from Euplotes species: a contribution to the understanding of enzyme thermal adaptation (2013), Biochem. Biophys. Res. Commun., 438, 715-720.
[Cipolla 2012] Cipolla, A.; Delbrassine, F.; Da Lage, J.L.; Feller, G. Temperature adaptations in psychrophilic, mesophilic and thermophilic chloride-dependent alpha-amylases (2012), Biochimie, 94, 1943-1950.
[Choi KH 2015] Choi KH, Cha J. Membrane-bound amylopullulanase is essential for starch metabolism of Sulfolobus acidocaldarius DSM639 (2015), Extremophiles, 19, 909-920.
[Nithya 2017] Nithya, K.; Muthukumar, C.; Kadaikunnan, S.; Alharbi, N.S.; Khaled, J.M.; Dhanasekaran, D. Purification, characterization, and statistical optimization of a thermostable alpha-amylase from desert actinobacterium Streptomyces fragilis DA7-7 (2017), 3 Biotech, 7, 350 .
[Zhou 2018] Zhou, J.; Li, Z.; Zhang, H.; Wu, J.; Ye, X.; Dong, W.; Jiang, M.; Huang, Y.; Cui, Z. Novel maltogenic amylase CoMA from Corallococcus sp. strain EGB catalyzes the conversion of maltooligosaccharides and soluble starch to maltose (2018), Appl. Environ. Microbiol., 84, e00152-18 .
[Peng 2018] Peng, H.; Li, R.; Li, F.; Zhai, L.; Zhang, X.; Xiao, Y.; Gao, Y. Extensive hydrolysis of raw rice starch by a chimeric alpha-amylase engineered with alpha-amylase (AmyP) and a starch-binding domain from Cryptococcus sp. S-2 (2018), Appl. Microbiol. Biotechnol., 102, 743-750 .
[Bhanja Dey 2015] Bhanja Dey, T.; Banerjee, R. Purification, biochemical characterization and application of alpha-amylase produced by Aspergillus oryzae IFO-30103 (2015), Biocatal. Agricult. Biotechnol., 4, 83-90 .
[Gai 2018] Gai, Y.; Chen, J.; Zhang, S.; Zhu, B.; Zhang, D. Property improvement of alpha-amylase from Bacillus stearothermophilus by deletion of amino acid residues arginine 179 and glycine 180 (2018), Food Technol. Biotechnol., 56, 58-64 .
[Wu 2018] Wu, X.; Wang, Y.; Tong, B.; Chen, X.; Chen, J. Purification and biochemical characterization of a thermostable and acid-stable alpha-amylase from Bacillus licheniformis B4-423 (2018), Int. J. Biol. Macromol., 109, 329-337 .
[Wang 2019] Wang, Y.C.; Zhao, N.; Ma, J.W.; Liu, J.; Yan, Q.J.; Jiang, Z.Q. High-level expression of a novel alpha-amylase from Thermomyces dupontii in Pichia pastoris and its application in maltose syrup production (2019), Int. J. Biol. Macromol., 127, 683-692 .
[Jung 2019] Jung, J.H.; An, Y.K.; Son, S.Y.; Jeong, S.Y.; Seo, D.H.; Kim, M.K.; Park, C.S. Characterization of a novel extracellular alpha-amylase from Ruminococcus bromii ATCC 27255 with neopullulanase-like activity (2019), Int. J. Biol. Macromol., 130, 605-614 .
[Allala 2019] Allala, F.; Bouacem, K.; Boucherba, N.; Azzouz, Z.; Mechri, S.; Sahnoun, M.; Benallaoua, S.; Hacene, H.; Jaouadi, B.; Bouanane-Darenfed, A. Purification, biochemical, and molecular characterization of a novel extracellular thermostable and alkaline alpha-amylase from Tepidimonas fonticaldi strain HB23 (2019), Int. J. Biol. Macromol., 132, 558-574 .
[Homaei 2016] Homaei, A.; Ghanbarzadeh, M.; Monsef, F. Biochemical features and kinetic properties of alpha-amylases from marine organisms (2016), Int. J. Biol. Macromol., 83, 306-314 .
[Roohi 2018] Roohi, A.; Kuddus, M. Strain improvement studies on Microbacterium foliorum GA2 for production of alpha-amylase in solid state fermentation Biochemical characteristics and wash performance analysis at low temperatures (2018), J. Gen. Appl. Microbiol., 63, 347-354 .
[Cruz 2018] Cruz, W.O.; Sinhori, G.G.C.; de Lima, C.A.R.; Pontes, E.G. Biochemical properties of alpha-amylase from midgut of Alphitobius diaperinus (Panzer) (Coleoptera Tenebrionidae) larvae (2018), Neotrop. Entomol., 47, 698-708 .
[Arabaci 2018] Arabaci, N.; Arikan, B. Isolation and characterization of a cold-active, alkaline, detergent stable alpha-amylase from a novel bacterium Bacillus subtilis N8 (2018), Prep. Biochem. Biotechnol., 48, 419-426 .
[Shukla 2015] Shukla, R.; Singh, S. Characteristics and thermodynamics of alpha-amylase from thermophilic actinobacterium, Laceyella sacchari TSI-2 (2015), Process Biochem., 50, 2128-2136 .
[Xu 2018] Xu, Q.; Cao, Y.; Li, X.; Liu, L.; Qin, S.; Wang, Y.; Cao, Y.; Xu, H.; Qiao, D. Purification and characterization of a novel intracellular alpha-amylase with a wide variety of substrates hydrolysis and transglycosylation activity from Paenibacillus sp. SSG-1 (2018), Protein Expr. Purif., 144, 62-70 .
[Sanchez 2019] Sanchez, A.C.; Ravanal, M.C.; Andrews, B.A.; Asenjo, J.A. Heterologous expression and biochemical characterization of a novel cold-active alpha-amylase from the Antarctic bacteria Pseudoalteromonas sp. 2-3 (2019), Protein Expr. Purif., 155, 78-85 .